# aap-1, Protein AAP-1 (Caenorhabditis elegans)

Lipid-related gene in the LIPID MAPS Proteome Database (LMP008090). Gene ID 172141. UniProt G5EDP9.

Synonyms: CELE_Y110A7A.10
GO function: kinase activity (IEA); phosphatidylinositol 3-kinase regulator activity (IEA); protein kinase binding (IPI)
GO process: dauer larval development (IMP); determination of adult lifespan (IMP); insulin receptor signaling pathway (IMP)
GO component: cell (IDA); phosphatidylinositol 3-kinase complex (IEA)
Domains: PI3 kinase, P85 regulatory subunit; SH2 domain